# S-(hydroxymethyl)mycothiol dehydrogenase
EC 1.1.1.306
Class: Oxidoreductases > Acting on the CH-OH group of donors > With NAD+ or NADP+ as acceptor
Systematic name: S-(hydroxymethyl)mycothiol:NAD+ oxidoreductase
Also called: NAD/factor-dependent formaldehyde dehydrogenase; mycothiol-dependent formaldehyde dehydrogenase

## Reaction
S-(hydroxymethyl)mycothiol + NAD+ = S-formylmycothiol + NADH + H+

## Reactions in KEGG
S-(Hydroxymethyl)mycothiol + NAD+ + H2O <=> Formate + Mycothiol + NADH + H+ (R10301)
S-(Hydroxymethyl)mycothiol + NAD+ <=> S-Formylmycothiol + NADH + H+ (R09129)

## Substrates
S-(hydroxymethyl)mycothiol; NAD+

## Products
S-formylmycothiol; NADH; H+

## Comment
S-hydroxymethylmycothiol is believed to form spontaneously from formaldehyde and mycothiol. This enzyme oxidizes the product of this spontaneous reaction to S-formylmycothiol, in a reaction that is analogous to EC 1.1.1.284, S-(hydroxymethyl)glutathione dehydrogenase.

## Orthologs
S-(hydroxymethyl)mycothiol dehydrogenase (K00153)

## History
EC 1.1.1.306 created 2010 as EC 1.2.1.66, transferred 2010 to EC 1.1.1.306

## References
Misset-Smits M et al. Mycothiol, 1-O-(2'-[N-acetyl-L-cysteinyl]amido-2'-deoxy-alpha-D-glucopyranosyl)-D- myo-inositol, is the factor of NAD/factor-dependent formaldehyde dehydrogenase. FEBS Lett 409:221-2 (1997) PMID:9202149
Norin A et al. Mycothiol-dependent formaldehyde dehydrogenase, a prokaryotic medium-chain dehydrogenase/reductase, phylogenetically links different eukaroytic alcohol dehydrogenases--primary structure, conformational modelling and functional correlations. Eur J Biochem 248:282-9 (1997) PMID:9346279
Vogt RN et al. The metabolism of nitrosothiols in the Mycobacteria: identification and characterization of S-nitrosomycothiol reductase. Biochem J 374:657-66 (2003) PMID:12809551
Rawat M and Av-Gay Y. Mycothiol-dependent proteins in actinomycetes. FEMS Microbiol Rev 31:278-92 (2007) PMID:17286835
